Organism: Aethionema cordifolium (Lebanon stonecress)

Sub-pathway: malonyl-CoA from acetyl-CoA
Step 1 of 1: Acetyl-coenzyme A carboxylase carboxyl transferase subunit beta, chloroplastic, gene accD, UniProt A4QJC4, EC 2.1.3.15
  N(6)-carboxybiotinyl-L-lysyl-[protein] + acetyl-CoA = N(6)-biotinyl-L-lysyl-[protein] + malonyl-CoA [RHEA:54728]
  Cofactors: Zn(2+)
  Location: Plastid, chloroplast stroma
  Function: Component of the acetyl coenzyme A carboxylase (ACC) complex. Biotin carboxylase (BC) catalyzes the carboxylation of biotin on its carrier protein (BCCP) and then the CO(2) group is transferred by the transcarboxylase to acetyl-CoA to form malonyl-CoA.
  Evidence for the pathway: by sequence model

Pathway: malonyl-CoA biosynthesis (lipid metabolism) in Aethionema cordifolium (Lebanon stonecress).
